OR51L1: pathway-derived functional interactions
Reactome functional interaction network. Organism: Homo sapiens.

- OR51L1 is functionally linked, without direction, to [same complex, shared input] GNAL, GNB1, GNG13.